Organism: Homo sapiens

Regulation collected from pathway and interaction resources:
- Signalling regulators without a cited paper, each activates [this gene product]: JUN [Wang]
- Signalling regulators without a cited paper, each acts on [this gene product]: SLURP1, SLURP2 [CellChatDB]
- ETS2 (Protein C-ets-2) induces transcription of [this gene product] [ExTRI, GEREDB, RegNetwork, TFactS, TRED, TRRUST, DoRothEA confidence A; PMID 9448324, 9677435]
- Transcription factors without a cited paper, each induces transcription of [this gene product]: GABPA [TFactS]

Intercellular roles and location: cell surface, extracellular, intracellular, ion channel, plasma membrane, receptor, transmembrane, transporter

Target: CHRNE
Identifier: Q04844
Protein name: Acetylcholine receptor subunit epsilon